Compound: 4-(Methylnitrosamino)-1-(1-oxido-3-pyridinyl)-1-butanone
KEGG compound C19602
Also called: 4-(Methylnitrosamino)-1-(3-pyridyl-N-oxide)-1-butanone; NNK-N-oxide

[Properties]
  Formula: C10H13N3O3
  Exact mass: 223.0957
  Mol weight: 223.23

[Reactions]
  4-(N-Nitrosomethylamino)-1-(3-pyridyl)-1-butanone <=> 4-(Methylnitrosamino)-1-(1-oxido-3-pyridinyl)-1-butanone (R09429)

[Pathways]
  Metabolism of xenobiotics by cytochrome P450 (map00980)
  Chemical carcinogenesis - DNA adducts (map05204)

[Cross-references]
  CAS: 76014-82-9
  PubChem: 124490271
  ChEBI: 82588
